MAN1C1 (mannosidase, alpha, class 1C, member 1)
Signalling relations curated in SPIKE. Organism: Homo sapiens.

Interacts with: SMAD9 (Y2H) [PMID 15231748]